Isopentenyl-diphosphate Delta-isomerase 1 (IDI1, UniProt Q13907)

Organism: Homo sapiens
Cofactors: Magnesium
EC: 5.3.3.2

Reactions catalysed:
Isopentenyl pyrophosphate <=> Dimethylallylpyrophosphate
Isopentenyl pyrophosphate => Dimethylallylpyrophosphate

Function:
Catalyzes the 1,3-allylic rearrangement of the homoallylic substrate isopentenyl (IPP) to its highly electrophilic allylic isomer, dimethylallyl diphosphate (DMAPP).